Possible Homo sapiens genes, matched automatically to the figure's text: CD4, CXCL12, CXCR4, MSC, NDUFA13
Possible Mus musculus genes, matched automatically to the figure's text: Cd4, Cxcl12, Cxcr4, Msc, Ifna

Caption: Regulation of liver disease by CXCR4 and its ligand. (A) In toxin-induced hepatitis, the CXCL12/CXCR4 axis promotes the migration of CD4+ and CD8+ cells to the liver and induces aggregation of inflammation. (B) CXCL12 is dependent on CXCR4 to promote the recruitment of CD4+ T cells in NASH, and the NFκB-CXCR4/7 pathway further promotes inflammation in NASH by forming Mallory-Denk Bodies (MDB). (C) The CXCL12/CXCR4 pathway is involved in the recruitment and homing of immune cells in the liver during viral hepatitis (HBV, HCV, and HEV) infection. In HBV, hepatitis B virus X protein (HBx) facilitates recruitment via CXCL12 signaling, and CXCR4 is highly expressed in CD8+ T cells after PEGylated interferon-α (INF-α) treatment and inversely correlates with HBV DNA loads. (D) The CXCL12/CXCR4 axis promotes migration and homing of mesenchymal stem cells (MSCs), bone marrow mesenchymal stromal stem cells (BMSCs), umbilical cord-derived mesenchymal stem cells (UC-MSCs), adipose-derived stem cells (ADSCs), urine-derived stem cells (USCs) and hematopoietic stem cells to the injured liver to ameliorate liver injury and promote liver repair, proliferation and regeneration. Activation of the PI3K/Akt signaling pathway by CXCR4 in BMSCs could promote cell migration, resulting in better therapeutic effects for liver injury. Hypoxia preconditioning promotes the proliferation and migration of USCs by inducing CXCR4 signaling, leading to recovery from liver injury. (E) CXCL12 activation of CXCR4 promotes hepatic stellate cells (HSCs) differentiation, proliferation, activation and contraction via the MAPK, ERK1/2, PI3K/Akt and calcium-independent pathways, inducing collagen I production with fibrotic effects. CXCR4 HIV promotes liver fibrosis by promoting the phosphorylation of ERK1/2 on activated HSCs and inducing reactive oxygen species (ROS) production in HSCs. The CXCL12/CXCR4 axis induces migration of MSCs and endothelial progenitor cells (EPCs) into fibrotic liver, aggravating and inhibiting liver fibrosis, respectively. (F) The CXCL12/CXCR4 axis promotes HCC cells growth, proliferation, metastasis and invasion, and vascular mimicry formation via activation of heterotrimeric G proteins, MAPK/ERK and PI3K/Akt signaling pathways; and recruits Treg cells to the tumor sites to promote HCC. The CXCL12/CXCR4 axis enhances the recruitment of endothelial cells and EPCs to HCC and promotes tumor neovascularization. CXCR4 is highly expressed on endothelial cells and can be used as a novel vascular marker for vessel sprouting in HCC tissues.
Paper: Emerging Importance of Chemokine Receptor CXCR4 and Its Ligand in Liver Disease. Sheng Wang, et al. Front Cell Dev Biol. 2021;9:716842. PMC8353181, F3
Pathway figure: Emerging Importance of Chemokine Receptor CXCR4 and Its Ligand in Liver Disease
